Organism: Streptococcus agalactiae serotype III (strain NEM316)

Member: Beta-ketoacyl-[acyl-carrier-protein] synthase III, gene fabH (gbs0331), UniProt P64112, EC 2.3.1.180
  malonyl-[ACP] + acetyl-CoA + H(+) = 3-oxobutanoyl-[ACP] + CO2 + CoA [RHEA:12080]
  Location: Cytoplasm
  Function: Catalyzes the condensation reaction of fatty acid synthesis by the addition to an acyl acceptor of two carbons from malonyl-ACP. Catalyzes the first condensation reaction which initiates fatty acid synthesis and may therefore play a role in governing the total rate of fatty acid production. Possesses both acetoacetyl-ACP synthase and acetyl transacylase activities. Its substrate specificity determines the biosynthesis of branched-chain and/or straight-chain of fatty acids.
  Evidence for the pathway: by sequence model

Pathway: fatty acid biosynthesis (lipid metabolism) in Streptococcus agalactiae serotype III (strain NEM316).
